Type: synthetic organic

Targets:
- dihydroorotate dehydrogenase (quinone) [DHODH] (inhibitor, binding; pKd 8.5; human; PMID 35925768)
- dihydroorotate dehydrogenase (quinone) [Dhodh] (inhibitor, inhibition; pIC50 6.8; mouse; PMID 35925768)
- dihydroorotate dehydrogenase (quinone) [DHODH] (inhibitor, inhibition; pIC50 9.0; human; PMID 35925768)
- dihydroorotate dehydrogenase (quinone) [Dhodh] (inhibitor, inhibition; pIC50 5.8; rat; PMID 35925768)
- dihydroorotate dehydrogenase (quinone) (inhibitor, inhibition; pIC50 8.8; monkey; PMID 35925768)

Ligand: compound 19 [PMID: 35925768]